Relations of Homo sapiens ZNF503-AS2 in Comparative Toxicogenomics Database, through Pathway Commons
Gene-to-gene relations here were derived automatically, often by joining two papers through a shared chemical. They need not mean that one gene acts on the other.

ZNF503-AS2 has its expression controlled by NOG [PMID 27188386].
ZNF503-AS2 is affected by aristolochic acid A [PMID 33212167]; dicrotophos [PMID 28302478]; dorsomorphin [PMID 27188386]; entinostat [PMID 26272509, 27188386]; ivermectin [PMID 32959892]; mercury dibromide [PMID 26272509, 27188386]; methylmercury chloride [PMID 28001369]; panobinostat [PMID 26272509, 27188386]; paracetamol [PMID 22230336]; phenylmercury acetate [PMID 26272509, 27188386]; triclosan [PMID 30510588]; valproic acid [PMID 23179753, 24383497, 25979313, 26272509, 27188386, 28001369 and 1 more].